Valsartan independent of AT1 receptor inhibits tissue factor, TLR-2 and-4 expression by regulation of Egr-1 through activation of AMPK in diabetic conditions
Valsartan independent of AT1 receptor inhibits tissue factor, TLR-2 and-4 expression by regulation of Egr-1 through activation of AMPK in diabetic conditions. Yu Mi Ha, et al. J Cell Mol Med. 2014 Oct;18(10):2031-2043. PMC4244018

Schematic signalling pathway of valsartan to inhibit tissue factor (TF) expression and inflammatory cytokines in high glucose (HG) condition. High glucose (HG) can be uptaken inside the cell, where it activates NF-κB and protein kinase C (PKC) by phosphorylation. The activated PKC then stimulates phosphorylation of ERK1/2 MAPK which regulates transcription of Egr-1. On the other hand, the activated NF-κB moves into nucleus and induces pro-inflammatory cytokines such as TNF-α, IL-6 IL-1β etc. In the nucleus, Egr-1 and NF-κB bind to TF promoter and induces TF expression. Valsartan induces phosphorylation of AMPK viaLKB1 activation. The activated AMPK directly inhibits Egr-1 transcription, independent of PKC/ERK signal, so that TF expression is inhibited in HG condition. In addition, valsartan inhibits NF-κB translocation in HG condition, which reduces production of NF-κB-based pro-inflammatory cytokines. Thus, administration of valsartan, independent of AT1R, may inhibit pro-inflammatory cytokines and TF expression in diabetic conditions in vitro and in vivo, thus it reduces inflammation and other complications associated with type 1 diabetes mellitus.
